ascl1b (ZFIN:ZDB-GENE-980526-174)
Organism: Danio rerio
Type: Gene Ontology causal activity model

Annotated activities:
- ascl1b has DNA-binding transcription factor activity [author statement without traceable support: PMID 12524185]
- ascl1b acts causally upstream of or within brain development [expression pattern: PMID 12524185]
- ascl1b acts causally upstream of or within chordate embryonic development [expression pattern: PMID 12524185]
- ascl1b acts causally upstream of or within endocrine pancreas development [mutant phenotype: PMID 23835295]
Other statements:
- ascl1b (located in nucleus) [curator inference: PMID 12524185]